# Cherylline
KEGG compound C12167

Properties:
* Formula: C17H19NO3
* Exact mass: 285.1365
* Mol weight: 285.34

Cross-references:
* CAS: 23367-61-5
* PubChem: 14314
* KNApSAcK: C00024372 C00024385 C00028042
* NIKKAJI: J16.304J
